Abhd14a (MGI:MGI:1915894)
Organism: Mus musculus
Type: Gene Ontology causal activity model

Other statements:
- Abhd14a (located in cytoplasm) [direct assay: PMID 14667578]